Type: protein
Organism: Homo sapiens

Curated causal relations that act on it:
FYN (Tyrosine-protein kinase Fyn) up-regulates the activity of [this protein] by phosphorylation at Tyr348 (TRPPEPVySTVNKLC).
  Evidence (PMID 13129934; in vitro): Recombinant PSD-93 was phosphorylated by Fyn in vitro, and Tyr-384 was identified as a major phosphorylation site. In COS7 cells, exogenously expressed PSD-93 was phosphorylated, dependent on its membrane localization. In addition, tyrosine-phosphorylated PSD-93 was able to bind to Csk, a negative regulator of Src family kinases, in vitro as well as in a brain lysate.

Regulated entity: DLG2
Identifier: Q15700
Protein name: MAGUK scaffold protein DLG2